MNXR203238: reaction in the MetaNetX namespace

Reaction: S-adenosyl-L-homocysteine (MNXM1102167) + N(alpha),N(alpha)-dimethyl-L-tryptophan (MNXM1411805) + H(+) (MNXM1) = S-adenosyl-L-methionine (MNXM1363767) + N(alpha)-methyl-L-tryptophan (MNXM733782)
Mass and charge balanced.
Compounds:
- S-adenosyl-L-homocysteine (MNXM1102167; chebi:57856), C14H20N6O5S, charge 0, SMILES NC1=NC=NC2=C1N=CN2[C@@H]1O[C@H](CSCC[C@H]([NH3+])C(=O)[O-])[C@@H](O)[C@H]1O
- N(alpha),N(alpha)-dimethyl-L-tryptophan (MNXM1411805; chebi:231710), C13H16N2O2, charge 0, SMILES C[NH+](C)[C@@H](CC1=CNC2=C1C=CC=C2)C(=O)[O-]
- H(+) (MNXM1; mnx:PROTON), H, charge 1, SMILES [H+]
- S-adenosyl-L-methionine (MNXM1363767; chebi:59789), C15H23N6O5S, charge 1, SMILES C[S+](CC[C@H]([NH3+])C(=O)[O-])C[C@H]1O[C@@H](N2C=NC3=C2N=CN=C3N)[C@H](O)[C@@H]1O
- N(alpha)-methyl-L-tryptophan (MNXM733782; chebi:57283), C12H14N2O2, charge 0, SMILES C[NH2+][C@@H](CC1=CNC2=C1C=CC=C2)C(=O)[O-]

The same reaction in each source database:
- Rhea 80847: N(alpha)-methyl-L-tryptophan + S-adenosyl-L-methionine = N(alpha),N(alpha)-dimethyl-L-tryptophan + S-adenosyl-L-homocysteine + H(+)
